An enzyme

[Reaction]
- alpha,alpha-trehalose + phosphate = D-glucose + beta-D-glucose 1-phosphate

[Reactions in KEGG]
- Trehalose + Orthophosphate <=> D-Glucose + beta-D-Glucose 1-phosphate (R06053)
- alpha,alpha-Trehalose + Orthophosphate <=> D-Glucose + beta-D-Glucose 1-phosphate (R02727)

[Substrates]
- alpha,alpha-trehalose; phosphate

[Products]
- D-glucose; beta-D-glucose 1-phosphate

[Pathways]
- Starch and sucrose metabolism (map00500)
- Metabolic pathways (map01100)
- Biosynthesis of secondary metabolites (map01110)

This enzyme is alpha,alpha-trehalose phosphorylase.
EC 2.4.1.64
Class: Transferases > Glycosyltransferases > Hexosyltransferases
Systematic name: alpha,alpha-trehalose:phosphate beta-D-glucosyltransferase
Also called: trehalose phosphorylase

[Orthologs]
- alpha,alpha-trehalose phosphorylase (treP, K05342)

[History]
- EC 2.4.1.64 created 1972

[References]
- Belocopitow E and Marechal LR. Trehalose phosphorylase from Euglena gracilis. Biochim Biophys Acta 198:151-4 (1970) PMID:5413942
